Pofut1 (MGI:MGI:2153207)
Organism: Mus musculus
Type: Gene Ontology causal activity model

Annotated activities:
- Pofut1 has fucosyltransferase activity [PMID 11524432]
- Pofut1 acts causally upstream of or within Notch signaling pathway [PMID 12697902]
- Pofut1 acts causally upstream of or within nervous system development [PMID 12697902]
- Pofut1 acts causally upstream of or within angiogenesis [PMID 12697902]
- Pofut1 acts causally upstream of or within fucose metabolic process [PMID 11524432]
- Pofut1 acts causally upstream of or within somitogenesis [PMID 12697902]
- Pofut1 acts causally upstream of or within heart development [PMID 12697902]